Reaction: NADH (MNXM10) + H(+) (MNXM1) + o-xylene (MNXM6363) + O2 (MNXM735438) = 2-methylbenzyl alcohol (MNXM5475) + NAD(+) (MNXM8) + H2O (WATER)
Mass and charge balanced.
Compounds:
- NADH (MNXM10; chebi:57945), C21H27N7O14P2, charge -2, SMILES NC(=O)C1=CN([C@@H]2O[C@H](COP(=O)([O-])OP(=O)([O-])OC[C@H]3O[C@@H](N4C=NC5=C4N=CN=C5N)[C@H](O)[C@@H]3O)[C@@H](O)[C@H]2O)C=CC1
- H(+) (MNXM1; mnx:PROTON), H, charge 1, SMILES [H+]
- o-xylene (MNXM6363; chebi:28063), C8H10, charge 0, SMILES CC1=C(C)C=CC=C1
- O2 (MNXM735438; chebi:15379), O2, charge 0, SMILES O=O
- 2-methylbenzyl alcohol (MNXM5475; chebi:27724), C8H10O, charge 0, SMILES CC1=C(CO)C=CC=C1
- NAD(+) (MNXM8; chebi:57540), C21H26N7O14P2, charge -1, SMILES NC(=O)C1=CC=C[N+]([C@@H]2O[C@H](COP(=O)([O-])OP(=O)([O-])OC[C@H]3O[C@@H](N4C=NC5=C4N=CN=C5N)[C@H](O)[C@@H]3O)[C@@H](O)[C@H]2O)=C1
- H2O (WATER; mnx:WATER), H2O, charge 0, SMILES [H]O[H]

The same reaction in each source database:
- ModelSEED: NADH + O2 + H+ + o-Xylene = H2O + NAD + 2-Methylbenzyl alcohol

Names: R05442
EC numbers: 1.14.15.-
Source identifiers: ModelSEED rxn03742
MetaNetX MNXR149218
